EC 2.3.3.13: 2-isopropylmalate synthase (BRENDA) (part 2 of 3)

Stieglitz, B.I.; Calvo, J.M. Distribution of the isopropylmalate pathway to leucine among diverse bacteria (1974), J. Bacteriol., 118, 935-941.
Organisms: Alcaligenes viscolactis, Bacillus subtilis, Bradyrhizobium japonicum, Cereibacter sphaeroides, Chromatium sp., Chromatium sp. D, Escherichia coli, Escherichia coli B / ATCC 11303, Hydrogenomonas sp., Klebsiella aerogenes, Methylorubrum extorquens, Micrococcus luteus, Micrococcus sp., Paenibacillus polymyxa, Proteus vulgaris, Pseudomonas aeruginosa, Pseudomonas fluorescens, Rhodococcus opacus, Salmonella enterica subsp. enterica serovar Typhimurium
Natural substrates and products: 2-oxo-3-methylbutanoate + acetyl-CoA + H2O -> ? (first enzyme in biosynthesis of L-Leu) [Salmonella enterica subsp. enterica serovar Typhimurium, Bacillus subtilis, Escherichia coli, Cereibacter sphaeroides, Bradyrhizobium japonicum, Pseudomonas fluorescens, Klebsiella aerogenes, Pseudomonas aeruginosa, Proteus vulgaris, Micrococcus luteus, Paenibacillus polymyxa, Chromatium sp., Rhodococcus opacus, Micrococcus sp., Methylorubrum extorquens, Alcaligenes viscolactis, Hydrogenomonas sp., Chromatium sp. D, Escherichia coli B / ATCC 11303]
Substrates and products: 2-oxo-3-methylbutanoate + acetyl-CoA + H2O -> 3-hydroxy-4-methyl-3-carboxypentanoate + CoA [Salmonella enterica subsp. enterica serovar Typhimurium, Bacillus subtilis, Escherichia coli, Cereibacter sphaeroides, Bradyrhizobium japonicum, Pseudomonas fluorescens, Klebsiella aerogenes, Pseudomonas aeruginosa, Proteus vulgaris, Micrococcus luteus, Paenibacillus polymyxa, Chromatium sp., Rhodococcus opacus, Micrococcus sp., Methylorubrum extorquens, Alcaligenes viscolactis, Hydrogenomonas sp., Chromatium sp. D, Escherichia coli B / ATCC 11303]
Inhibitors (-): leucine [Hydrogenomonas sp., Salmonella enterica subsp. enterica serovar Typhimurium]

Casalone, E.; Barberio, C.; Cavalieri, D.; Polsinelli, M. Identification by functional analysis of the gene encoding a-isopropylmalate synthase II (LEU9) in Saccharomyces cerevisiae (2000), Yeast, 16, 539-545.
Organisms: Saccharomyces cerevisiae
Natural substrates and products: 2-oxo-3-methylbutanoate + acetyl-CoA + H2O -> ? (first enzyme in biosynthesis of L-Leu)
Substrates and products: 2-oxo-3-methylbutanoate + acetyl-CoA + H2O -> 3-hydroxy-4-methyl-3-carboxypentanoate + CoA (product: i.e. alpha-isopropylmalate)
Cloning: construction of three knock-out mutants, two carrying a deletion in YOR108w or in Leu4 ORF, and one carrying both the deletions

Chanchaem, W.; Palittapongarnpim, P. A variable number of tandem repeats result in polymorphic alpha -isopropylmalate synthase in Mycobacterium tuberculosis (2002), Tuberculosis, 82, 1-6.
Organisms: Mycobacterium tuberculosis
Natural substrates and products: 2-oxo-3-methylbutanoate + acetyl-CoA + H2O -> ? (first enzyme in biosynthesis of L-Leu)
Substrates and products: 2-oxo-3-methylbutanoate + acetyl-CoA + H2O -> 3-hydroxy-4-methyl-3-carboxypentanoate + CoA
KM: 0.0246 mM for 2-oxo-3-methylbutanoate; 0.2435 mM for acetyl-CoA
pH optimum: 8.5
pH range: 7.1-10 (pH 7.1: about 50% of maximal activity, pH 10.0: about 80% of maximal activity)
Temperature optimum: 37-50 °C (almost full activity)
pH stability: 4 (enzyme inactive)
Storage: in an icebox, pH 7.5-8.5, 30% loss of activity after 48 h
Cloning: expression in Escherichia coli
Purification: recombinant enzyme

Junk, D.J.; Mourad, G.S. Isolation and expression analysis of the isopropylmalate synthase gene family of Arabidopsis thaliana (2002), J. Exp. Bot., 53, 2453-2454.
Organisms: Arabidopsis thaliana, Arabidopsis thaliana IMS 1, Arabidopsis thaliana IMS 2, Arabidopsis thaliana IMS 3
Protein: IPMS2 (Q9C550), MAM1 (Q9FG67), MAM3 (Q9FN52) (IPMS2 (Q9C550): IMS 1; MAM1 (Q9FG67): IMS 3; MAM3 (Q9FN52): IMS 2) [Arabidopsis thaliana]; IPMS2 (Q9C550) (IMS 1) [Arabidopsis thaliana IMS 1]; MAM3 (Q9FN52) (IMS 2) [Arabidopsis thaliana IMS 2]; MAM1 (Q9FG67) (IMS 3) [Arabidopsis thaliana IMS 3]
Natural substrates and products: 2-oxo-3-methylbutanoate + acetyl-CoA + H2O -> ? (first enzyme in biosynthesis of L-Leu) [Arabidopsis thaliana, Arabidopsis thaliana IMS 2, Arabidopsis thaliana IMS 3, Arabidopsis thaliana IMS 1]
Substrates and products: 2-oxo-3-methylbutanoate + acetyl-CoA + H2O -> 3-hydroxy-4-methyl-3-carboxypentanoate + CoA [Arabidopsis thaliana, Arabidopsis thaliana IMS 2, Arabidopsis thaliana IMS 3, Arabidopsis thaliana IMS 1]
Source tissue: leaf [Arabidopsis thaliana]; root [Arabidopsis thaliana]; stem [Arabidopsis thaliana]

Koon, N.; Squire, C.J.; Baker, E.N. Crystallization and preliminary X-ray analysis of alpha-isopropylmalate synthase from Mycobacterium tuberculosis (2004), Acta Crystallogr. Sect. D, 60, 1167-1169.
Organisms: Mycobacterium tuberculosis, Mycobacterium tuberculosis H37Rv
Natural substrates and products: acetyl-CoA + alpha-ketoisovalerate + H2O -> alpha-isopropylmalate + CoA (first step of leucine biosynthesis) [Mycobacterium tuberculosis, Mycobacterium tuberculosis H37Rv]
Substrates and products: acetyl-CoA + alpha-ketoisovalerate + H2O -> alpha-isopropylmalate + CoA (reaction) [Mycobacterium tuberculosis, Mycobacterium tuberculosis H37Rv]
Crystal structure: sitting drop vapor diffusion method [Mycobacterium tuberculosis]
Cloning: expressed as His-tag fusion protein in Escherichia coli BL21(DE3) [Mycobacterium tuberculosis]
Purification: recombinant enzyme using His-tag [Mycobacterium tuberculosis]
Application: medicine (potential target for drugs against microbial pathogens due to the absence of this enzyme in mammals) [Mycobacterium tuberculosis]

de Carvalho, L.P.S.; Argyrou, A.; Blanchard, J.S. Slow-onset feedback inhibition: Inhibition of Mycobacterium tuberculosis alpha-isopropylmalate synthase by L-leucine (2005), J. Am. Chem. Soc., 127, 10004-10005.
Organisms: Mycobacterium tuberculosis
Natural substrates and products: acetyl-CoA + alpha-ketoisovalerate + H2O -> alpha-isopropylmalate + CoA (first step of leucine biosynthesis)
Substrates and products: acetyl-CoA + alpha-ketoisovalerate + H2O -> alpha-isopropylmalate + CoA (aldol condensation reaction)
Inhibitors (-): L-leucine (linear, non-competitive feedback inhibition)
Ki: 0.017 mM for L-leucine

de Carvalho, L.P.; Blanchard, J.S. Kinetic analysis of the effects of monovalent cations and divalent metals on the activity of Mycobacterium tuberculosis alpha-isopropylmalate synthase (2006), Arch. Biochem. Biophys., 451, 141-148.
Organisms: Mycobacterium tuberculosis
Substrates and products: 2-oxo-3-methylbutanoate + acetyl-CoA + H2O -> 3-hydroxy-4-methyl-3-carboxypentanoate + CoA
Metals and ions: Co2+ (ratio kcat/Kact 0.052 per s and M. Detailed kinetic analysis); K+ (K+ is the likely physiological allosteric activator); Mg2+ (and Mn2+, best activators, ratio kcat/Kact 0.014 per s and M. Detailed kinetic analysis); Mn2+ (and Mg2+, best activators, ratio kcat/Kact 0.034 per s and M. Detailed kinetic analysis); Rb+ (activation)
Inhibitors (-): Ca2+ (50% inhibition at 0.205 mM); Zn2+ (50% inhibition at 0.031 mM)
Ki: 0.00037 mM for Zn2+ (pH 7.5, 25°C); 0.0025 mM for Ca2+ (pH 7.5, 25°C)
KM: 0.0017 mM for 2-oxo-3-methylbutanoate (pH 7.4, 25°C, presence of Mn2+); 0.0022 mM for 2-oxo-3-methylbutanoate (pH 7.4, 25°C, presence of Co2+); 0.012 mM for 2-oxo-3-methylbutanoate (pH 7.4, 25°C, presence of Mg2+); 0.016 mM for 2-oxo-3-methylbutanoate (pH 7.4, 25°C, presence of K+); 0.019 mM for 2-oxo-3-methylbutanoate (pH 7.4, 25°C, presence of Rb+); 0.037 mM for acetyl-CoA (pH 7.4, 25°C, presence of Co2+); 0.05 mM for acetyl-CoA (pH 7.4, 25°C, presence of Mn2+); 0.103 mM for acetyl-CoA (pH 7.4, 25°C, presence of K+); 0.12 mM for acetyl-CoA (pH 7.4, 25°C, presence of Rb+); 0.138 mM for acetyl-CoA (pH 7.4, 25°C, presence of Mg2+)
kcat: 0.77 s-1 for 2-oxo-3-methylbutanoate (pH 7.4, 25°C, presence of Co2+); 1.69 s-1 for 2-oxo-3-methylbutanoate (pH 7.4, 25°C, presence of Mn2+); 2.9 s-1 for 2-oxo-3-methylbutanoate (pH 7.4, 25°C, presence of Rb+); 3.2 s-1 for 2-oxo-3-methylbutanoate (pH 7.4, 25°C, presence of K+); 3.5 s-1 for 2-oxo-3-methylbutanoate (pH 7.4, 25°C, presence of Mg2+)

de Carvalho, L.P.; Blanchard, J.S. Kinetic and chemical mechanism of alpha-isopropylmalate synthase from Mycobacterium tuberculosis (2006), Biochemistry, 45, 8988-8999.
Organisms: Mycobacterium tuberculosis
Reaction and mechanism: acetyl-CoA + 3-methyl-2-oxobutanoate + H2O = (2S)-2-isopropylmalate + CoA (nonrapid equilibrium bi-bi kinetic mechanism, with a preferred pathway to the ternary complex. Hydrolysis of alpha-isopropylmalyl-CoA is direct, without the formation of a cyclic anhydride intermediate)
Substrates and products: 2-oxo-3-methylbutanoate + acetyl-CoA + H2O -> 3-hydroxy-4-methyl-3-carboxypentanoate + CoA; 2-oxo-butanoate + acetyl-CoA + H2O -> 2-ethyl-2-hydroxysuccinic acid + CoA; 2-oxo-n-pentanoate + acetyl-CoA + H2O -> 2-hydroxy-2-propylsuccinic acid + CoA; acetyl-CoA + H2O -> acetate + CoA; crotonyl-CoA + H2O -> crotonate + CoA; propionyl-CoA + H2O -> propanoate + CoA; pyruvate + acetyl-CoA + H2O -> 2-hydroxy-2-methylsuccinic acid + CoA
KM: 0.012 mM for 2-oxo-3-methylbutanoate (pH 7.4, 25°C); 0.05 mM for crotonyl-CoA (hydrolysis, absence of MgCl2, pH 7.4, 25°C); 0.057 mM for acetyl-CoA (cosubstrate 2-oxo-butanoate, pH 7.4, 25°C); 0.074 mM for acetyl-CoA (cosubstrate pyruvate, pH 7.4, 25°C); 0.136 mM for acetyl-CoA (cosubstrate 2-oxo-3-methylbutanoate, pH 7.4, 25°C); 0.16 mM for acetyl-CoA (hydrolysis, presence of MgCl2, pH 7.4, 25°C); 0.22 mM for propionyl-CoA (hydrolysis, absence of MgCl2, pH 7.4, 25°C); 0.279 mM for acetyl-CoA (cosubstrate 2-oxo-n-pentanoate, pH 7.4, 25°C); 0.37 mM for acetyl-CoA (hydrolysis, absence of MgCl2, pH 7.4, 25°C); 0.41 mM for 2-oxo-n-pentanoate (pH 7.4, 25°C); 0.86 mM for 2-oxo-butanoate (pH 7.4, 25°C); 0.95 mM for crotonyl-CoA (hydrolysis, presence of MgCl2, pH 7.4, 25°C); 9.5 mM for pyruvate (pH 7.4, 25°C)
kcat: 0.03 s-1 for acetyl-CoA (hydrolysis, presence of MgCl2, pH 7.4, 25°C); 0.04 s-1 for propionyl-CoA (hydrolysis, absence of MgCl2, pH 7.4, 25°C); 0.04 s-1 for crotonyl-CoA (hydrolysis, presence of MgCl2, pH 7.4, 25°C); 0.05 s-1 for crotonyl-CoA (hydrolysis, absence of MgCl2, pH 7.4, 25°C); 0.06 s-1 for acetyl-CoA (hydrolysis, absence of MgCl2, pH 7.4, 25°C); 2.1 s-1 for acetyl-CoA (cosubstrate 2-oxo-3-methylbutanoate, pH 7.4, 25°C); 3.5 s-1 for 2-oxo-3-methylbutanoate (pH 7.4, 25°C); 4.5 s-1 for acetyl-CoA (cosubstrate pyruvate, pH 7.4, 25°C); 5 s-1 for acetyl-CoA (cosubstrate 2-oxo-n-pentanoate, pH 7.4, 25°C); 6.1 s-1 for pyruvate (pH 7.4, 25°C); 7 s-1 for 2-oxo-n-pentanoate (pH 7.4, 25°C); 7.6 s-1 for acetyl-CoA (cosubstrate 2-oxo-butanoate, pH 7.4, 25°C); 10.7 s-1 for 2-oxo-butanoate (pH 7.4, 25°C)

Oba, T.; Nomiyama, S.; Hirakawa, H.; Tashiro, K.; Kuhara, S. Asp578 in LEU4p is one of the key residues for leucine feedback inhibition release in sake yeast (2005), Biosci. Biotechnol. Biochem., 69, 1270-1273.
Organisms: Saccharomyces cerevisiae
Variants: D578Y (release of leucine feedback inhibition and hyperproduction of isoamyl alcohol in mutant cells. Mutant shows resistance to 5,5,5-trifluoro-DL-leucine)
Crystal structure: comparison of wild-type and mutant D578Y structures by homology modelling. D578 is important for leucine feedback inhibition

Li, F.; Hagemeier, C.H.; Seedorf, H.; Gottschalk, G.; Thauer, R.K. Re-citrate synthase from Clostridium kluyveri is phylogenetically related to homocitrate synthase and isopropylmalate synthase rather than to Si-citrate synthase (2007), J. Bacteriol., 189, 4299-4304.
Organisms: Clostridium kluyveri, Desulfovibrio desulfuricans, Desulfovibrio vulgaris
Names used: IPMS [Desulfovibrio desulfuricans, Desulfovibrio vulgaris]

Field, B.; Furniss, C.; Wilkinson, A.; Mithen, R. Expression of a Brassica isopropylmalate synthase gene in Arabidopsis perturbs both glucosinolate and amino acid metabolism (2006), Plant Mol. Biol., 60, 717-727.
Organisms: Brassica insularis, Escherichia coli
Variants: overexpression of enzyme in Arabidopsis thaliana results in plants with an aberrant phenotype. Plants have both perturbed amino acid metabolism and enhanced levels of glucosinolates. Overexpression causes upregulation of the genes for methionine-derived glucosinolate biosynthesis, and downregulation of genes involved in leucine catabolism [Brassica insularis]
Application: agriculture overexpression of enzyme in Arabidopsis thaliana results in plants with an aberrant phenotype. Plants have both perturbed amino acid metabolism and enhanced levels of glucosinolates. Overexpression causes upregulation of the genes for methionine-derived glucosinolate biosynthesis, and downregulation of genes involved in leucine catabolism [Brassica insularis]
Names used: BatIMS [Brassica insularis]
Organism: Brassica insularis Q30DX9 expressed in Arabidopsis thaliana and [Escherichia coli]

de Kraker, J.W.; Luck, K.; Textor, S.; Tokuhisa, J.G.; Gershenzon, J. Two Arabidopsis genes (IPMS1 and IPMS2) encode isopropylmalate synthase, the branchpoint step in the biosynthesis of leucine (2007), Plant Physiol., 143, 970-986.
Organisms: Arabidopsis thaliana
Protein: IPMS2 (Q9C550), IPMS1 (Q9LPR4) (isoform IPMS1 and isoform IPMS2)
Substrates and products: 2-oxo-3-methylbutanoate + acetyl-CoA + H2O -> 3-hydroxy-4-methyl-3-carboxypentanoate + CoA; 2-oxo-butanoate + acetyl-CoA + H2O -> 2-ethyl-2-hydroxysuccinic acid + CoA (isoform IPMS1, 112% of the rate with 2-oxo-3-methylbutanoate, isoform IPMS2, 97.5% of the rate with 2-oxo-3-methylbutanoate); 2-oxo-butanoate + acetyl-CoA + H2O -> 2-ethyl-2-hydroxysuccinic acid + CoA (112.2% of the activity with 2-oxo-3-methylbutanoate); 2-oxo-butanoate + acetyl-CoA + H2O -> 2-ethyl-2-hydroxysuccinic acid + CoA (97.5% of the activity with 2-oxo-3-methylbutanoate); 2-oxo-n-pentanoate + acetyl-CoA + H2O -> 2-hydroxy-2-propylsuccinic acid + CoA (isoform IPMS1, 27.2% of the rate with 2-oxo-3-methylbutanoate, isoform IPMS2, 33.8% of the rate with 2-oxo-3-methylbutanoate); 2-oxovalerate + acetyl-CoA + H2O -> ? (27.2% of the activity with 2-oxo-3-methylbutanoate); 2-oxovalerate + acetyl-CoA + H2O -> ? (33.8% of the activity with 2-oxo-3-methylbutanoate); 4-methylthio-2-oxopentanoate + acetyl-CoA + H2O -> ? + CoA (product: at very low rate, reaction is involved in glucosinolate chain elongation); pyruvate + acetyl-CoA + H2O -> 2-hydroxy-2-methylsuccinic acid + CoA (isoform IPMS1, 12.7% of the rate with 2-oxo-3-methylbutanoate, isoform IPMS2, 15.7% of the rate with 2-oxo-3-methylbutanoate); pyruvate + acetyl-CoA + H2O -> 2-hydroxy-2-methylsuccinic acid + CoA (12.7% of the activity with 2-oxo-3-methylbutanoate); pyruvate + acetyl-CoA + H2O -> 2-hydroxy-2-methylsuccinic acid + CoA (15.7% of the activity with 2-oxo-3-methylbutanoate)
Metals and ions: K+ (4 mM, slight stimulation); Mg2+ (required, both isoforms IPMS1 and IPMS2); Mg2+ (requires Mg2+ in millimolar concentrations); Mn2+ (after treatment with EDTA, 4 mM Mn2+ restores about 50% of the initial activity); Mn2+ (after tretment with EDTA, 4 mM Mn2+ restores about 50% of the initial activity)
Inhibitors (-): EDTA (10 mM, complete loss of activity; 10 mM, complete loss of activity); Leu (inhibition of both enzymes reaches a maximum of 30% to 35% around 1 mM Leu; inhibition of both enzymes reaches a maximum of 30% to 35% around 1 mM Leu); leucine (1 mM, 30-35% inhibition, both isoforms IPMS1 and IPMS2)
KM: 0.016 mM for acetyl-CoA; 0.016 mM for acetyl-CoA (pH 8.0, isoform IPMS2); 0.045 mM for acetyl-CoA; 0.045 mM for acetyl-CoA (pH 8.0, isoform IPMS1); 0.279 mM for 2-oxo-3-methylbutanoate; 0.279 mM for 2-oxo-3-methylbutanoate (pH 8.0, isoform IPMS2); 0.304 mM for 2-oxo-3-methylbutanoate; 0.304 mM for 2-oxo-3-methylbutanoate (pH 8.0, isoform IPMS1)
kcat: 1.9 s-1 for acetyl-CoA; 1.9 s-1 for acetyl-CoA (pH 8.0, isoform IPMS2); 2.2 s-1 for acetyl-CoA; 2.2 s-1 for acetyl-CoA (pH 8.0, isoform IPMS1); 2.3 s-1 for 2-oxo-3-methylbutanoate; 2.3 s-1 for 2-oxo-3-methylbutanoate (pH 8.0, isoform IPMS2); 2.4 s-1 for 2-oxo-3-methylbutanoate; 2.4 s-1 for 2-oxo-3-methylbutanoate (pH 8.0, isoform IPMS1)
Localisation: chloroplast
Variants: knockout-mutant of isoform IPMS1 shows an increase in valine content, but no change in leucine content. Insertion mutation for isoform IPMS2 do not show any changes in soluble amino acid content.
Subunits: dimer (2 * 63100, calculated, isoform IPMS1 with His-tag); dimer (2 * 62300, calculated from nucleotide sequence); tetramer (4 * 64100, calculated, isoform IPMS2 with His-tag); tetramer (4 * 64100, calculated from nucleotide sequence)
Molecular weight: 62300 Da (2 * 62300, calculated from nucleotide sequence); 63100 Da (2 * 63100, calculated, isoform IPMS1 with His-tag); 64100 Da (4 * 64100, calculated, isoform IPMS2 with His-tag); 64100 Da (4 * 64100, calculated from nucleotide sequence); 124000 Da (gel filtration); 124000 Da (gel filtration, isoform IPMS1); 280000 Da (gel filtration); 280000 Da (gel filtration, isoform IPMS2)
pH optimum: 8.5; 8.5 (both isoforms IPMS1 and IPMS2)
Cloning: expression in Escherichia coli
Names used: 2-isopropylmalate synthase 1, chloroplastic; 2-isopropylmalate synthase 2, chloroplastic; IPMS1; IPMS2

Singh, K.; Bhakuni, V. Cation induced differential effect on structural and functional properties of Mycobacterium tuberculosis alpha -isopropylmalate synthase (2007), BMC Struct. Biol., 7, 39.
Organisms: Mycobacterium tuberculosis
Metals and ions: K+ (the activator interacts with the catalytic TIM barrel domain, it does not induce any significant effect on the enzyme structure)
Inhibitors (-): Cd2+ (the ion interacts directly with the catalytic domain of the enzyme and induce unfolding/denaturation of the domain); Zn2+ (the ion interacts directly with the catalytic domain of the enzyme and induce unfolding/denaturation of the domain)
Names used: Alpha-isopropylmalate synthase; MtalphaIPMS

Chanchaem, W.; Palittapongarnpim, P. The significance and effect of tandem repeats within the Mycobacterium tuberculosis leuA gene on alpha-isopropylmalate synthase (2008), FEMS Microbiol. Lett., 286, 166-170.
Organisms: Mycobacterium tuberculosis
Substrates and products: 2-oxo-3-methylbutanoate + acetyl-CoA + H2O -> 3-hydroxy-4-methyl-3-carboxypentanoate + CoA
Subunits: dimer (2 * 80000, SDS-PAGE)
Molecular weight: 80000 Da (2 * 80000, SDS-PAGE)
pH optimum: 8.5
Temperature optimum: 37 °C
Temperature range: 20-60 °C (20°C: about 50% of maximal activity, 60°C: about 40% of maximal activity)
pH stability: 4-7 (stability of the mutated alpha-IPMS is similar to that of the native alpha-IPMS in that keeping the enzyme at pH 7.5 is better than at pH 4.0)
Cloning: H37Rv leuA gene with and without the tandem repeats is cloned by PCR and expressed in an Escherichia coli host. The 57-bp tandem repeats located in the leuA gene code for the alpha-isopropylmalate synthase. Deletion of the repeats has no detectable effect on leuA expression level or the general properties of the enzyme product
Names used: Alpha-isopropylmalate synthase

Huisman, F.H.; Hunter, M.F.; Devenish, S.R.; Gerrard, J.A.; Parker, E.J. The C-terminal regulatory domain is required for catalysis by Neisseria meningitidis alpha-isopropylmalate synthase (2010), Biochem. Biophys. Res. Commun., 393, 168-173.
Organisms: Neisseria meningitidis
Protein: leuA (Q9JZG1)
Natural substrates and products: acetyl-CoA + 3-methyl-2-oxobutanoate + H2O -> (2S)-2-isopropylmalate + CoA
Substrates and products: 2-oxobutyrate + acetyl-CoA + H2O -> ?; 3-fluoropyruvate + acetyl-CoA + H2O -> ?; 3-methyl-2-oxopentanoate + acetyl-CoA + H2O -> ?; alpha-ketoisovalerate + acetyl-CoA + H2O -> alpha-isopropylmalate + CoA; pyruvate + acetyl-CoA + H2O -> ?
Metals and ions: Cd2+; Zn2+
Inhibitors (-): (S)-alpha-hydroxyisovalerate; 3,3-dibromopyruvate; 3-Bromopyruvate; leucine
Ki: 0.03 mM for 3,3-dibromopyruvate (pH 7.5, 25°C); 0.06 mM for 3-Bromopyruvate (pH 7.5, 25°C); 2.5 mM for (S)-alpha-hydroxyisovalerate (pH 7.5, 25°C)
KM: 0.027 mM for 3-methyl-2-oxopentanoate (pH 7.5, 25°C); 0.3 mM for 3-Fluoropyruvate (pH 7.5, 25°C); 0.63 mM for pyruvate (pH 7.5, 25°C); 3.3 mM for alpha-Ketobutyrate (pH 7.5, 25°C); 5.4 mM for alpha-ketoisovalerate (pH 7.5, 25°C)
kcat: 0.035 s-1 for alpha-ketoisovalerate (pH 7.5, 25°C); 0.28 s-1 for 3-methyl-2-oxopentanoate (pH 7.5, 25°C); 1.36 s-1 for alpha-Ketobutyrate (pH 7.5, 25°C); 1.5 s-1 for pyruvate (pH 7.5, 25°C); 105 s-1 for 3-Fluoropyruvate (pH 7.5, 25°C)
Variants: E365Term (mutant, truncated form of NmeIPMS, loss of the regulatory domain results in a loss of the ability to catalyse the adol reaction, although the enzyme is still able to slowly hydrolyse AcCoA)
Subunits: homodimer
Molecular weight: 39930 Da (E365Term mutant, theoretical); 40000 Da (E365Term mutant, determined by SDS-PAGE); 56000 Da (wild-type enzyme, determined by SDS-PAGE); 56030 Da (wild-type enzyme, theoretical)
pH optimum: 7.5 (activity assay)
Temperature optimum: 25 °C (activity assay)
Cloning: into the vector pET-151 for expression in Escherichia coli BL21DE3 Star cells
Purification: using Talon Superflow Metal Affinity resin, the His-tag is removed by TEV protease, anion exchange chromatography on a SourceQ column is applied
Names used: alpha-IPMS; Alpha-isopropylmalate synthase; NmeIPMS

de Carvalho, L.P.; Frantom, P.A.; Argyrou, A.; Blanchard, J.S. Kinetic evidence for interdomain communication in the allosteric regulation of alpha-isopropylmalate synthase from Mycobacterium tuberculosis (2009), Biochemistry, 48, 1996-2004.
Organisms: Mycobacterium tuberculosis, Mycobacterium tuberculosis H37Rv
Protein: leuA (P9WQB3) [Mycobacterium tuberculosis, Mycobacterium tuberculosis H37Rv]
Natural substrates and products: acetyl-CoA + 3-methyl-2-oxobutanoate + H2O -> (2S)-2-isopropylmalate + CoA [Mycobacterium tuberculosis, Mycobacterium tuberculosis H37Rv]
Substrates and products: alpha-ketoisovalerate + H2O + acetyl-CoA -> ? + CoA [Mycobacterium tuberculosis, Mycobacterium tuberculosis H37Rv]
Cofactors: acetyl-CoA [Mycobacterium tuberculosis]
Inhibitors (-): L-leucine (feedback inhibition) [Mycobacterium tuberculosis]
Ki: 0.012 mM for L-leucine (wild-type) [Mycobacterium tuberculosis]; 0.018 mM for L-leucine (mutant Y169F) [Mycobacterium tuberculosis]; 0.019 mM for L-leucine (mutant H379A) [Mycobacterium tuberculosis]; 0.139 mM for L-leucine (mutant E218A) [Mycobacterium tuberculosis]
KM: 0.0005 mM for alpha-ketoisovalerate (mutant Y410F) [Mycobacterium tuberculosis]; 0.0011 mM for acetyl-CoA (mutant Y410F) [Mycobacterium tuberculosis]; 0.0016 mM for alpha-ketoisovalerate (mutant E218A, enzyme displays substrate activation, unactivated form) [Mycobacterium tuberculosis]; 0.0016 mM for alpha-ketoisovalerate (mutant H379A, enzyme displays substrate activation, unactivated form) [Mycobacterium tuberculosis]; 0.0023 mM for acetyl-CoA (mutant H379A) [Mycobacterium tuberculosis]; 0.0071 mM for alpha-ketoisovalerate (wild-type) [Mycobacterium tuberculosis]; 0.0095 mM for acetyl-CoA (mutant E218A, enzyme displays substrate activation, unactivated form) [Mycobacterium tuberculosis]; 0.0134 mM for alpha-ketoisovalerate (mutant Y169F) [Mycobacterium tuberculosis]; 0.019 mM for alpha-ketoisovalerate (mutant H379A, enzyme displays substrate activation, activated form) [Mycobacterium tuberculosis]; 0.024 mM for acetyl-CoA (wild-type) [Mycobacterium tuberculosis]; 0.039 mM for alpha-ketoisovalerate (mutant E218A, enzyme displays substrate activation, activated form) [Mycobacterium tuberculosis]; 0.04 mM for acetyl-CoA (mutant Y169F) [Mycobacterium tuberculosis]; 0.697 mM for acetyl-CoA (mutant E218A, enzyme displays substrate activation, activated form) [Mycobacterium tuberculosis]
kcat: 0.022 s-1 for alpha-ketoisovalerate (mutant E218A, enzyme displays substrate activation, activated form) [Mycobacterium tuberculosis]; 0.037 s-1 for alpha-ketoisovalerate (mutant E218A, enzyme displays substrate activation, unactivated form) [Mycobacterium tuberculosis]; 0.058 s-1 for acetyl-CoA (mutant E218A, enzyme displays substrate activation, unactivated form) [Mycobacterium tuberculosis]; 0.075 s-1 for alpha-ketoisovalerate (mutant Y410F) [Mycobacterium tuberculosis]; 0.093 s-1 for acetyl-CoA (mutant E218A, enzyme displays substrate activation, activated form) [Mycobacterium tuberculosis]; 0.093 s-1 for acetyl-CoA (mutant Y410F) [Mycobacterium tuberculosis]; 0.7 s-1 for alpha-ketoisovalerate (mutant H379A, enzyme displays substrate activation, unactivated form) [Mycobacterium tuberculosis]; 1.483 s-1 for alpha-ketoisovalerate (mutant H379A, enzyme displays substrate activation, activated form) [Mycobacterium tuberculosis]; 2.53 s-1 for alpha-ketoisovalerate (wild-type) [Mycobacterium tuberculosis]; 2.55 s-1 for acetyl-CoA (mutant H379A) [Mycobacterium tuberculosis]; 2.717 s-1 for acetyl-CoA (wild-type) [Mycobacterium tuberculosis]; 4.75 s-1 for alpha-ketoisovalerate (mutant Y169F) [Mycobacterium tuberculosis]; 5.667 s-1 for acetyl-CoA (mutant Y169F) [Mycobacterium tuberculosis]
Variants: E218A (mutant, substitution at phylogenetically conserved active site residue near the interface of the catalytic and linker domains) [Mycobacterium tuberculosis]; H379A (mutant, substitution at phylogenetically conserved active site residue near the interface of the catalytic and linker domains) [Mycobacterium tuberculosis]; Y169F (mutant, substitution at phylogenetically conserved active site residue near the interface of the catalytic and linker domains) [Mycobacterium tuberculosis]; Y410F (mutant, insensitive to L-leucine inhibition) [Mycobacterium tuberculosis]
pH optimum: 7.5 (activity assay) [Mycobacterium tuberculosis]
Temperature optimum: 25 °C (activity assay) [Mycobacterium tuberculosis]
Cloning: into the vector pET28a for expression in Escherichia coli BL21DE3 pLysS cells [Mycobacterium tuberculosis]
Purification: on a nickel-NTA, a Mono-Q and a Phenyl Sepharose column [Mycobacterium tuberculosis]
Application: medicine (alpha-isopropylmalate synthase is a target for the design of new antitubercular therapeutics) [Mycobacterium tuberculosis]
Names used: Alpha-isopropylmalate synthase [Mycobacterium tuberculosis]; MtIPMS [Mycobacterium tuberculosis]

Frantom, P.A.; Zhang, H.M.; Emmett, M.R.; Marshall, A.G.; Blanchard, J.S. Mapping of the allosteric network in the regulation of alpha-isopropylmalate synthase from Mycobacterium tuberculosis by the feedback inhibitor L-leucine: solution-phase H/D exchange monitored by FT-ICR mass spectrometry (2009), Biochemistry, 48, 7457-7464.
Organisms: Mycobacterium tuberculosis
Natural substrates and products: acetyl-CoA + 3-methyl-2-oxobutanoate + H2O -> (2S)-2-isopropylmalate + CoA
Substrates and products: alpha-ketoisovaleric acid + H2O + acetyl-CoA -> ? + CoA
Cofactors: acetyl-CoA
Inhibitors (-): L-leucine (feedback inhibition)
Variants: Y410F (mutant, insensitive to L-leucine inhibition)
Purification: on a nickel-NTA, a Mono-Q and a Phenyl Sepharose column
Application: medicine (alpha-isopropylmalate synthase is a target for the design of new antitubercular therapeutics)
Names used: Alpha-isopropylmalate synthase; MtIPMS

Yindeeyoungyeon, W.; Likitvivatanavong, S.; Palittapongarnpim, P. Characterization of alpha-isopropylmalate synthases containing different copy numbers of tandem repeats in Mycobacterium tuberculosis (2009), BMC Microbiol., 9, 122.
Organisms: Mycobacterium tuberculosis, Mycobacterium tuberculosis H37Rv
Protein: leuA (P9WQB3) [Mycobacterium tuberculosis, Mycobacterium tuberculosis H37Rv]
Natural substrates and products: acetyl-CoA + 3-methyl-2-oxobutanoate + H2O -> (2S)-2-isopropylmalate + CoA [Mycobacterium tuberculosis, Mycobacterium tuberculosis H37Rv]
Substrates and products: alpha-ketoisovaleric acid + H2O + acetyl-CoA -> ? + CoA [Mycobacterium tuberculosis, Mycobacterium tuberculosis H37Rv]
Cofactors: acetyl-CoA [Mycobacterium tuberculosis]
KM: 0.027 mM for acetyl-CoA (alpha-IPMS-14CR) [Mycobacterium tuberculosis]; 0.035 mM for alpha-ketoisovaleric acid (alpha-IPMS-14CR) [Mycobacterium tuberculosis]; 0.261 mM for alpha-ketoisovaleric acid (alpha-IPMS-2CR) [Mycobacterium tuberculosis]; 0.568 mM for acetyl-CoA (alpha-IPMS-2CR) [Mycobacterium tuberculosis]
kcat: 0.52 s-1 for alpha-ketoisovaleric acid (alpha-IPMS-14CR) [Mycobacterium tuberculosis]; 0.61 s-1 for acetyl-CoA (alpha-IPMS-14CR) [Mycobacterium tuberculosis]; 1.17 s-1 for alpha-ketoisovaleric acid (alpha-IPMS-2CR) [Mycobacterium tuberculosis]; 2.22 s-1 for acetyl-CoA (alpha-IPMS-2CR) [Mycobacterium tuberculosis]
Variants: Y410F (mutant, insensitive to feedback inhibition) [Mycobacterium tuberculosis]
Subunits: homodimer (2 * 74000, alpha-IPMS-2CR, 2 * 99000, alpha-IPMS-14CR, determined by gel filtration) [Mycobacterium tuberculosis]
Molecular weight: 74000 Da (alpha-IPMS-2CR, determined by SDS-PAGE) [Mycobacterium tuberculosis]; 99000 Da (alpha-IPMS-14CR, determined by SDS-PAGE) [Mycobacterium tuberculosis]
pH optimum: 8.5 (activity assay) [Mycobacterium tuberculosis]
pH range: 7-8.5 [Mycobacterium tuberculosis]
Temperature optimum: 37 °C (activity assay) [Mycobacterium tuberculosis]
Temperature range: 37-42 °C [Mycobacterium tuberculosis]
Cloning: the coding sequences of alpha-IPMS-2CR and alpha-IPMS-14CR are cloned into the vector pET15b for expression in Escherichia coli BL21DE3 cells [Mycobacterium tuberculosis]
Purification: using Ni-NTA resin [Mycobacterium tuberculosis]
Names used: alpha-IPMS [Mycobacterium tuberculosis]; alpha-IPMS-14CR [Mycobacterium tuberculosis]; alpha-IPMS-14CR (the gene encoding alpha-IPMS is polymorphic due to the insertion of 57 bp repeat units, alpha-IPMS-14CR comprises 14 copies) [Mycobacterium tuberculosis]; alpha-IPMS-2CR (the gene encoding alpha-IPMS is polymorphic due to the insertion of 57 bp repeat units, alpha-IPMS-2CR comprises two copies) [Mycobacterium tuberculosis]; Alpha-isopropylmalate synthase [Mycobacterium tuberculosis]

Frantom, P.A. Structural and functional characterization of alpha-isopropylmalate synthase and citramalate synthase, members of the LeuA dimer superfamily (2012), Arch. Biochem. Biophys., 519, 202-209.
Organisms: Mycobacterium tuberculosis
Substrates and products: 2-oxo-3-methylbutanoate + acetyl-CoA + H2O -> 3-hydroxy-4-methyl-3-carboxypentanoate + CoA (the enzyme catalyzes a Claisen-condensation between acetyl-CoA and 2-oxo-3-methylbutanoate (alpha-ketoisovalerate) followed by hydrolysis to form 3-hydroxy-4-methyl-3-carboxypentanoate (alpha-isopropylmalate) and CoA)
Metals and ions: Co2+ (Co2+ is capable of supporting robust catalytic activity); K+ (K+ is the kinetically preferred ion); Mg2+ (Mg2+ is capable of supporting robust catalytic activity); Mn2+ (Mn2+ is capable of supporting robust catalytic activity)
Inhibitors (-): L-isoleucine (noncompetitive inhibitor); L-leucine (noncompetitive inhibitor versus 2-oxo-3-methylbutanoate); L-norleucine (noncompetitive inhibitor); L-norvaline (noncompetitive inhibitor)
Ki: 0.017 mM for L-leucine (pH and temperature not specified in the publication)
Variants: D546A (the enzyme shows wild type activity but is not inhibited by L-leucine); D563N (the enzyme shows wild type activity but is not inhibited by L-leucine); Y410F (the mutant is insensitive to L-leucine inhibition despite retaining significant binding affinity for the molecule)
Subunits: homodimer
Molecular weight: 144000 Da
Names used: alpha-isopropylmalate synthase I; IPMS

Huisman, F.H.; Koon, N.; Bulloch, E.M.; Baker, H.M.; Baker, E.N.; Squire, C.J.; Parker, E.J. Removal of the C-terminal regulatory domain of alpha-isopropylmalate synthase disrupts functional substrate binding (2012), Biochemistry, 51, 2289-2297.
Organisms: Mycobacterium tuberculosis, Mycobacterium tuberculosis H37Rv, Neisseria meningitidis
Protein: leuA (P9WQB3) [Mycobacterium tuberculosis, Mycobacterium tuberculosis H37Rv]; leuA (Q9JZG1) [Neisseria meningitidis]
Substrates and products: 2-oxo-3-methylbutanoate + acetyl-CoA + H2O => 3-hydroxy-4-methyl-3-carboxypentanoate + CoA [Mycobacterium tuberculosis, Neisseria meningitidis, Mycobacterium tuberculosis H37Rv]
Metals and ions: Mn2+ (contains two Mn2+ ion) [Mycobacterium tuberculosis]; Mn2+ (contains two Mn2+ ions) [Neisseria meningitidis]; Zn2+ (contains one Zn2+ ion) [Mycobacterium tuberculosis, Neisseria meningitidis]
KM: 0.012 mM for 2-oxo-3-methylbutanoate (apparent value, full-length enzyme, in 50 mM HEPES (pH 7.5), at 25°C) [Mycobacterium tuberculosis]; 0.03 mM for 2-oxo-3-methylbutanoate (apparent value, full-length enzyme, in 50 mM HEPES (pH 7.5), at 25°C) [Neisseria meningitidis]; 0.035 mM for acetyl-CoA (apparent value, full-length enzyme, in 50 mM HEPES (pH 7.5), at 25°C) [Neisseria meningitidis]; 0.136 mM for acetyl-CoA (apparent value, full-length enzyme, in 50 mM HEPES (pH 7.5), at 25°C) [Mycobacterium tuberculosis]
kcat: 3.5 s-1 for acetyl-CoA (full-length enzyme, in 50 mM HEPES (pH 7.5), at 25°C) [Mycobacterium tuberculosis]; 3.5 s-1 for 2-oxo-3-methylbutanoate (full-length enzyme, in 50 mM HEPES (pH 7.5), at 25°C) [Mycobacterium tuberculosis]; 13 s-1 for acetyl-CoA (full-length enzyme, in 50 mM HEPES (pH 7.5), at 25°C) [Neisseria meningitidis]; 13 s-1 for 2-oxo-3-methylbutanoate (full-length enzyme, in 50 mM HEPES (pH 7.5), at 25°C) [Neisseria meningitidis]
Variants: the E365Term protein lacks the C-terminal allosteric regulatory domain of the wild type enzyme and is inactive [Neisseria meningitidis]; the LeuA425 protein lacks the C-terminal allosteric regulatory domain of the wild type enzyme and is inactive [Mycobacterium tuberculosis]
Subunits: homodimer (x-ray crystallography) [Mycobacterium tuberculosis, Neisseria meningitidis]
Crystal structure: truncated protein E365Term, sitting drop vapor diffusion method, using 0.2 M magnesium acetate and 18% (w/v) mPEG 3350 [Neisseria meningitidis]; truncated protein LeuA425, sitting drop vapor diffusion method, using 24% (w/v) PEG 3350 and 275 mM lithium nitrate [Mycobacterium tuberculosis]
Cloning: truncated protein E365Term is expressed in Escherichia coli BL21(DE3) Star cells and in Escherichia coli strain BW25113 lacking the alpha-isopropylmalate synthase gene [Neisseria meningitidis]; truncated protein LeuA425 is expressed in Escherichia coli Rosetta 2 cells and in Escherichia coli strain BW25113 lacking the alpha-isopropylmalate synthase gene [Mycobacterium tuberculosis]
Purification: Talon metal affinity resin column chromatography and Sephacryl 200 gel filtration [Mycobacterium tuberculosis, Neisseria meningitidis]
Names used: alpha-IPMS [Mycobacterium tuberculosis, Neisseria meningitidis]; alpha-isopropylmalate synthase I [Mycobacterium tuberculosis, Neisseria meningitidis]